Pathway: lipoteichoic acid biosynthesis
Organism: Staphylococcus aureus (strain bovine RF122 / ET3-1)

Class: Cell wall biogenesis

Member: D-alanine--D-alanyl carrier protein ligase, gene dltA (SAB0798), UniProt Q2YWQ8, EC 6.2.1.54
  holo-[D-alanyl-carrier protein] + D-alanine + ATP = D-alanyl-[D-alanyl-carrier protein] + AMP + diphosphate [RHEA:55132]
  Location: Cytoplasm
  Evidence for the pathway: by sequence model
Member: D-alanyl carrier protein, gene dltC (SAB0800), UniProt Q2YWQ6
  Location: Cytoplasm
  Function: Carrier protein involved in the D-alanylation of lipoteichoic acid (LTA). The loading of thioester-linked D-alanine onto DltC is catalyzed by D-alanine--D-alanyl carrier protein ligase DltA. The DltC-carried D-alanyl group is further transferred to cell membrane phosphatidylglycerol (PG) by forming an ester bond, probably catalyzed by DltD. D-alanylation of LTA plays an important role in modulating the properties of the cell wall in Gram-positive bacteria, influencing the net charge of the cell wall.
  Evidence for the pathway: by sequence model
Member: Proton-coupled antiporter flippase LtaA, gene ltaA (SAB0882c), UniProt Q2YWW7
  Location: Cell membrane; Multi-pass membrane protein
  Function: Proton-coupled antiporter flippase that catalyzes the translocation, from the inner to the outer leaflet of the cell membrane, of the lipid-linked disaccharide (anchor-LLD) that anchors lipoteichoic acids (LTA) to the cell membrane.
  Evidence for the pathway: by similarity
Member: Lipoteichoic acid synthase, gene ltaS (SAB0668), UniProt Q2YSL2, EC 2.7.8.-
  Location: Cell membrane; Multi-pass membrane protein. [Processed glycerol phosphate lipoteichoic acid synthase]: Secreted
  Function: Catalyzes the polymerization of lipoteichoic acid (LTA) polyglycerol phosphate, a reaction that presumably uses phosphatidylglycerol (PG) as substrate. Is required for staphylococcal growth and cell division process (By similarity).
